Nicotine degradation in Paenarthrobacter nicotinovorans (Arthrobacter nicotinovorans)

Class: Alkaloid degradation

Member: 2-oxoglutaramate amidase, UniProt Q93NG1, EC 3.5.1.111
  2-oxoglutaramate + H2O = 2-oxoglutarate + NH4(+) [RHEA:32963] PMID:21288482
  Function: Catalyzes the conversion of 2-oxoglutaramate to 2-oxoglutarate. Together with glutamate dehydrogenase, may form a physiologically relevant enzyme couple, leading to transformation of metabolically inert 2-oxoglutaramate derived from trihydroxypyridine into glutamate, a central compound of nitrogen metabolism.
Member: 4-methylaminobutanoate oxidase (formaldehyde-forming), gene abo, UniProt Q8GAI3, EC 1.5.3.19
  4-(methylamino)butanoate + O2 + H2O = 4-aminobutanoate + formaldehyde + H2O2 [RHEA:33907] PMID:15606755
  Cofactors: FAD
  Evidence for the pathway: experimental (PMID:15606755)
Member: 2,6-dihydroxypyridine 3-monooxygenase, gene dhpH, UniProt Q93NG3, EC 1.14.13.10
  2,6-dihydroxypyridine + NADH + O2 + H(+) = 2,3,6-trihydroxypyridine + NAD(+) + H2O [RHEA:16917] PMID:11514508
  Cofactors: FAD
  Function: Catalyzes the conversion of 2,6-dihydroxypyridine into 2,3,6-trihydroxypyridine in the nicotine degradation pathway.
  Evidence for the pathway: experimental (PMID:11514508)
Member: 6-hydroxypseudooxynicotine dehydrogenase complex subunit alpha, gene kdhA, UniProt O87681, EC 1.5.99.14
  6-hydroxypseudooxynicotine + A + H2O = 2,6-dihydroxypseudooxynicotine + AH2 [RHEA:34223]
  Cofactors: FAD
  Function: Molybdo-flavoprotein enzyme complex involved in nicotine degradation. The subunit gamma (large subunit) contains the substrate-binding sites, the subunit alpha (medium subunit) binds FAD and the subunit beta (small subunit) has a 2Fe-2S ferredoxin-type domain which binds 2 2Fe-2S clusters.
Member: 6-hydroxypseudooxynicotine dehydrogenase complex subunit beta, gene kdhB, UniProt O87682, EC 1.5.99.14
  6-hydroxypseudooxynicotine + A + H2O = 2,6-dihydroxypseudooxynicotine + AH2 [RHEA:34223]
  Cofactors: [2Fe-2S] cluster
Member: 6-hydroxypseudooxynicotine dehydrogenase complex subunit gamma, gene kdhC, UniProt Q933N0, EC 1.5.99.14
  6-hydroxypseudooxynicotine + A + H2O = 2,6-dihydroxypseudooxynicotine + AH2 [RHEA:34223]
  Cofactors: Mo-molybdopterin cytosine dinucleotide
  Function: Molybdo-flavoprotein enzyme complex involved in nicotine degradation. The subunit gamma (large subunit) contains the substrate-binding sites, the subunit alpha (medium subunit) binds FAD and the subunit beta (small subunit) has a 2Fe-2S ferredoxin-type domain which binds 2 2Fe-2S clusters.
Member: 4-methylaminobutanoate oxidase (methylamine-forming), gene mao, UniProt Q8GAJ0, EC 1.5.3.21
  4-(methylamino)butanoate + O2 + H2O = succinate semialdehyde + methylamine + H2O2 [RHEA:33915] PMID:16689938
  Cofactors: FAD
  Evidence for the pathway: experimental (PMID:16689938)
Member: Nicotine blue oxidoreductase, gene nboR, UniProt Q93NF6, EC 1.1.1.328
  3,3'-bipyridine-2,2',5,5',6,6'-hexol + NADP(+) = (E)-2,2',5,5'-tetrahydroxy-6H,6'H-(3,3'-bipyridinylidene)-6,6'-dione + NADPH + 3 H(+) [RHEA:34027] PMID:17293530
  3,3'-bipyridine-2,2',5,5',6,6'-hexol + NAD(+) = (E)-2,2',5,5'-tetrahydroxy-6H,6'H-(3,3'-bipyridinylidene)-6,6'-dione + NADH + 3 H(+) [RHEA:34023] PMID:17293530
  Cofactors: FMN
  Function: Catalyzes the reduction of nicotine blue to its hydroquinone form. Nicotine blue is the name given to the compound formed by the autocatalytic condensation of two molecules of 2,3,6-trihydroxypyridine, an intermediate in the nicotine degradation pathway. May play a role in preventing the intracellular formation of nicotine blue semiquinone radicals, which by redox cycling would lead to the formation of toxic reactive oxygen species. Besides nicotine blue, several other quinones are reduced by nboR.
Member: Succinate-semialdehyde dehydrogenase, gene sad, UniProt Q8GAI8, EC 1.2.1.16
  succinate semialdehyde + NAD(+) + H2O = succinate + NADH + 2 H(+) [RHEA:13217] PMID:16689938
  succinate semialdehyde + NADP(+) + H2O = succinate + NADPH + 2 H(+) [RHEA:13213] PMID:16689938
  Evidence for the pathway: experimental (PMID:16689938)
Regulator: Transcriptional activator PmfR, gene pmfR, UniProt Q8GAH9
  Function: Transcriptional regulator involved in the activation of the purU-mabO-folD-nepA-nepB and mao-ORF55-nbr operons implicated in the nicotine catabolic pathway. The sequence GTTT-14 bp-AAAC seems to be the core binding site of the regulator upstream of the -35 promoter region of the operon.
  Evidence for the pathway: experimental (PMID:15838033)

Sub-pathway: 6-hydroxypseudooxynicotine from nicotine (R-isomer route)
Step 1 of 2: Nicotine 6-hydroxylase large subunit, gene ndhL, UniProt Q93NH5, EC 1.5.99.4
  (R)-nicotine + A + H2O => (R)-6-hydroxynicotine + AH2 [RHEA:42352] PMID:5849820, PMID:7815950
  (S)-nicotine + A + H2O => (S)-6-hydroxynicotine + AH2 [RHEA:14769] PMID:5849820, PMID:7815950
  Cofactors: Mo-molybdopterin cytosine dinucleotide
  Regulation: Nicotine dehydrogenase activity is inhibited by tungsten.
  Location: Cytoplasm
  Function: Component of the nicotine 6-hydroxylase, which is involved in the degradation of nicotine (PubMed:5849820, PubMed:7815950). Catalyzes the hydroxylation of the pyridine ring at C6 to form 6-hydroxynicotine (PubMed:5849820, PubMed:7815950). Can use both L-nicotine and D-nicotine (PubMed:5849820, PubMed:7815950).
  Evidence for the pathway: curator inference (PMID:5849820)
Step 1 of 2: Nicotine 6-hydroxylase medium subunit, gene ndhM, UniProt Q59127, EC 1.5.99.4
  (R)-nicotine + A + H2O => (R)-6-hydroxynicotine + AH2 [RHEA:42352] PMID:5849820, PMID:7815950
  (S)-nicotine + A + H2O => (S)-6-hydroxynicotine + AH2 [RHEA:14769] PMID:5849820, PMID:7815950
  Cofactors: FAD
  Regulation: Nicotine dehydrogenase activity is inhibited by tungsten.
  Location: Cytoplasm
  Function: Component of the nicotine 6-hydroxylase, which is involved in the degradation of nicotine (PubMed:5849820, PubMed:7815950). Catalyzes the hydroxylation of the pyridine ring at C6 to form 6-hydroxynicotine (PubMed:5849820, PubMed:7815950). Can use both L-nicotine and D-nicotine (PubMed:5849820, PubMed:7815950).
  Evidence for the pathway: curator inference (PMID:5849820)
Step 1 of 2: Nicotine 6-hydroxylase small subunit, gene ndhS, UniProt Q59128, EC 1.5.99.4
  (R)-nicotine + A + H2O => (R)-6-hydroxynicotine + AH2 [RHEA:42352] PMID:5849820, PMID:7815950
  (S)-nicotine + A + H2O => (S)-6-hydroxynicotine + AH2 [RHEA:14769] PMID:5849820, PMID:7815950
  Cofactors: [2Fe-2S] cluster
  Regulation: Nicotine dehydrogenase activity is inhibited by tungsten.
  Location: Cytoplasm
  Function: Component of the nicotine 6-hydroxylase, which is involved in the degradation of nicotine (PubMed:5849820, PubMed:7815950). Catalyzes the hydroxylation of the pyridine ring at C6 to form 6-hydroxynicotine (PubMed:5849820, PubMed:7815950). Can use both L-nicotine and D-nicotine (PubMed:5849820, PubMed:7815950).
  Evidence for the pathway: curator inference (PMID:5849820)
Step 2 of 2: (R)-6-hydroxynicotine oxidase, gene 6-hdno, UniProt P08159, EC 1.5.3.6
  (R)-6-hydroxynicotine + O2 + H2O => 6-hydroxypseudooxynicotine + H2O2 [RHEA:10012] PMID:2680607, PMID:31046245, PMID:4628374, PMID:4965794, PMID:5849820
  (R)-6-hydroxynicotine + O2 => 6-hydroxy-N-methylmyosmine + H2O2 [RHEA:46988] PMID:31046245, PMID:4628374, PMID:4965794
  Cofactors: FAD
  Regulation: Inhibited by (S)-6-hydroxynicotine (PubMed:4628374, PubMed:4965794, PubMed:5849820). Inhibited by high concentrations of phenanthroline (PubMed:4628374).
  Location: Cytoplasm
  Evidence for the pathway: curator inference (PMID:5849820)

Sub-pathway: 6-hydroxypseudooxynicotine from nicotine (S-isomer route)
Step 1 of 2: Nicotine 6-hydroxylase large subunit, gene ndhL, UniProt Q93NH5, EC 1.5.99.4
  (R)-nicotine + A + H2O => (R)-6-hydroxynicotine + AH2 [RHEA:42352] PMID:5849820, PMID:7815950
  (S)-nicotine + A + H2O => (S)-6-hydroxynicotine + AH2 [RHEA:14769] PMID:5849820, PMID:7815950
  Cofactors: Mo-molybdopterin cytosine dinucleotide
  Regulation: Nicotine dehydrogenase activity is inhibited by tungsten.
  Location: Cytoplasm
  Evidence for the pathway: curator inference (PMID:5849820)
Step 1 of 2: Nicotine 6-hydroxylase medium subunit, gene ndhM, UniProt Q59127, EC 1.5.99.4
  (R)-nicotine + A + H2O => (R)-6-hydroxynicotine + AH2 [RHEA:42352] PMID:5849820, PMID:7815950
  (S)-nicotine + A + H2O => (S)-6-hydroxynicotine + AH2 [RHEA:14769] PMID:5849820, PMID:7815950
  Cofactors: FAD
  Regulation: Nicotine dehydrogenase activity is inhibited by tungsten.
  Location: Cytoplasm
  Function: Component of the nicotine 6-hydroxylase, which is involved in the degradation of nicotine (PubMed:5849820, PubMed:7815950). Catalyzes the hydroxylation of the pyridine ring at C6 to form 6-hydroxynicotine (PubMed:5849820, PubMed:7815950). Can use both L-nicotine and D-nicotine (PubMed:5849820, PubMed:7815950).
  Evidence for the pathway: curator inference (PMID:5849820)
Step 1 of 2: Nicotine 6-hydroxylase small subunit, gene ndhS, UniProt Q59128, EC 1.5.99.4
  (R)-nicotine + A + H2O => (R)-6-hydroxynicotine + AH2 [RHEA:42352] PMID:5849820, PMID:7815950
  (S)-nicotine + A + H2O => (S)-6-hydroxynicotine + AH2 [RHEA:14769] PMID:5849820, PMID:7815950
  Cofactors: [2Fe-2S] cluster
  Regulation: Nicotine dehydrogenase activity is inhibited by tungsten.
  Location: Cytoplasm
  Evidence for the pathway: curator inference (PMID:5849820)
Step 2 of 2: (S)-6-hydroxynicotine oxidase, gene 6-hlno, UniProt Q93NH4, EC 1.5.3.5
  (S)-6-hydroxynicotine + O2 + H2O => 6-hydroxypseudooxynicotine + H2O2 [RHEA:11880] PMID:21383134, PMID:26744768, PMID:28080034, PMID:4965794, PMID:5646150, PMID:5849820
  (S)-6-hydroxynicotine + O2 => 6-hydroxy-N-methylmyosmine + H2O2 [RHEA:46976] PMID:21383134, PMID:26744768, PMID:28080034, PMID:4965794
  Cofactors: FAD
  Regulation: Inhibited by (R)-6-hydroxynicotine (PubMed:4965794, PubMed:5849820). Inhibited by high concentrations of phenanthroline (PubMed:5646150). Activity is strongly affected by Hg(2+) and p-chloromercuriphenylsulfonate, but not by N-ethylmaleimide and 5,5'-dithiobis-(2-nitrobenzoate) (PubMed:5646150).
  Location: Cytoplasm
  Function: Involved in the degradation of L-nicotine (PubMed:5849820). Catalyzes the oxidation of (S)-6-hydroxynicotine (6-hydroxy-L-nicotine) to 6-hydroxypseudooxynicotine (PubMed:21383134, PubMed:26744768, PubMed:28080034, PubMed:4965794, PubMed:5646150, PubMed:5849820). Oxidation of the pyrrolidine ring of (S)-6-hydroxynicotine leads to the formation of the optically inactive 6-hydroxy-N-methylmyosmine, which hydrolyzes spontaneously to 6-hydroxypseudooxynicotine (PubMed:21383134, PubMed:26744768, PubMed:28080034, PubMed:4965794). Acts with absolute stereospecificity on the L-form of 6-hydroxynicotine (PubMed:4965794). Can also use (S)-6-hydroxynornicotine (PubMed:26744768, PubMed:28080034).
  Evidence for the pathway: curator inference (PMID:5849820)

Sub-pathway: 2,6-dihydroxypyridine and 4-(methylamino)butanoate from 6-hydroxypseudooxynicotine
Step 2 of 2: 2,6-dihydropseudooxynicotine hydrolase, UniProt Q93NG6, EC 3.7.1.19
  2,6-dihydroxypseudooxynicotine + H2O = 2,6-dihydroxypyridine + 4-(methylamino)butanoate + H(+) [RHEA:34167] PMID:16321959, PMID:17275835
  Evidence for the pathway: experimental (PMID:16321959, PMID:17275835, PMID:5835946)
